Regulog: QorR - Nocardiaceae
Species: Nocardiaceae
Database: RegPrecise 3
Biological process: Energy metabolism
Regulator family: HxlR
Regulator type: Transcription factor
Regulation mode: repressor
Genomes: Rhodococcus sp. RHA1 (2 genes); Rhodococcus erythropolis PR4 (2 genes); Rhodococcus opacus B4 (2 genes)
Most common sites: GCACTAATTTTTCGTAAGTGC, GCACTTACGAAAAATTAGTGC, GCACTTATTTTTCGTAAGTGC, GCACTTACGAAAAATAAGTGC

Regulated gene orthologs, most conserved first:
- qorR (Redox-sensing transcriptional regulator QorR, HxlR family): 3 of 3 genomes (RHA1_ro02138, RER_15410, ROP_18560)
- qorB (Quinone oxidoreductase 2, NAD(P)H dependent (EC 1.6.5.2)): 3 of 3 genomes (RHA1_ro02137, RER_15420, ROP_18550)
